MNXR180946: all-trans-retinyl ester isomerohydrolase (acetate-utilizing)

Reaction: 11-cis-retinol (MNXM1363772) + acetate (MNXM26) = all-trans-Retinyl acetate (MNXM740397) + H2O (WATER)
Not balanced or not checked.

The same reaction in each source database:
- ModelSEED rxn35462 (all-trans-retinyl ester isomerohydrolase (acetate-utilizing); R_RETACIH): H2O + all-trans-Retinyl acetate = Acetate + H+ + 11-cis-Retinol
